Chromosome Maintenance

Organism: Homo sapiens
Source: Reactome R-HSA-73886

Parent pathway: Cell Cycle
Child pathways:
- Nucleosome assembly
- Telomere Maintenance

Maintenance of chromosomal organization is critical for stable chromosome function. Two aspects of maintenance annotated in Reactome are centromeric chromatin assembly outside the context of DNA replication, involving nucleosome assembly with the histone H3 variant CenH3 (also called CENP-A), and the maintenance of telomeres, protein-DNA complexes at the ends of linear chromosomes that are important for genome stability.

Members (sub-pathways included) (120): ACD, ANKRD28, ATRX, BLM, CCNA1, CCNA2, CDK2, CENPA, CENPC, CENPH, CENPI, CENPK, CENPL, CENPM, CENPN, CENPO, CENPP, CENPQ, CENPS, CENPT, CENPU, CENPW, CENPX, CHTF18, CHTF8, CTC1, DAXX, DKC1, DNA2, DSCC1, FEN1, GAR1, H2AB1, H2AC14, H2AC18, H2AC20, H2AC4, H2AC6, H2AC7, H2AJ, H2AX, H2AZ2, H2BC1, H2BC11, H2BC12, H2BC12L, H2BC13, H2BC14, H2BC15, H2BC17, H2BC21, H2BC26, H2BC3, H2BC4, H2BC5, H2BC9, H3-3A, H3-4, H4C1, HJURP, ITGB3BP, KNL1, LIG1, MIS18A, MIS18BP1, NHP2, NOP10, NPM1, OIP5, PCNA, PIF1, POLA1, POLA2, POLD1, POLD2, POLD3, POLD4, POLR2A, POLR2B, POLR2C, POLR2D, POLR2E, POLR2F, POLR2G, POLR2H, POLR2I, POLR2J, POLR2K, POLR2L, POT1, PPP6C, PPP6R3, PRIM1, PRIM2, RBBP4, RBBP7, RFC1, RFC2, RFC3, RFC4, RFC5, RPA1, RPA2, RPA3, RSF1, RTEL1, RUVBL1, RUVBL2, SHQ1, SMARCA5, STN1, TEN1, TERC, TERF1, TERF2, TERF2IP, TERT, TINF2, WRAP53, WRN